RHEA:29007: Mn(2+)(in) + H(+)(in) = Mn(2+)(out) + H(+)(out)

Left side:
- Mn(2+) [manganese(2+)] (inside): CHEBI:29035; formula Mn, charge 2; SMILES [Mn+2]
- H(+) [hydron] (inside): CHEBI:15378; formula H, charge 1; SMILES [H+]
Right side:
- Mn(2+) [manganese(2+)] (outside): CHEBI:29035; formula Mn, charge 2; SMILES [Mn+2]
- H(+) [hydron] (outside): CHEBI:15378; formula H, charge 1; SMILES [H+]
Reaction SMILES (left to right): [Mn+2].[H+]>>[Mn+2].[H+]
Status: approved, transport across a membrane, chemically balanced.

Enzymes curated in Swiss-Prot (3 proteins, 3 organisms):
- Homo sapiens (Human): SLC11A2, Natural resistance-associated macrophage protein 2 (P49281; experimental; PMID:17109629, PMID:39824808)
- Rattus norvegicus (Rat): Slc11a2, Natural resistance-associated macrophage protein 2 (O54902; experimental; PMID:29317744, PMID:9242408)
- Mus musculus (Mouse): Slc11a2, Natural resistance-associated macrophage protein 2 (P49282; by similarity)

Literature: PMID:15641799, PMID:22736759, PMID:31619456, PMID:33865868, PMID:9242408
